MNXR96755: Citrate transport mitochondrial

Reaction: citrate [side 1] + isocitrate(3-) [side 2] = citrate [side 2] + isocitrate(3-) [side 1]
Mass and charge balanced. Transport between compartments.
Compounds:
- citrate (MNXM1107752; chebi:16947), C6H5O7, charge -3, SMILES O=C([O-])CC(O)(CC(=O)[O-])C(=O)[O-]
- isocitrate(3-) (MNXM89661; chebi:16087), C6H5O7, charge -3, SMILES O=C([O-])CC(C(=O)[O-])C(O)C(=O)[O-]

The same reaction in each source database:
- BiGG CITtcm (Citrate transport mitochondrial): Isocitrate [cytosol] + Citrate [mitochondrion] = Citrate [cytosol] + Isocitrate [mitochondrion]
- BiGG CITtcp (Citrateisocitrate antiport into peroxisome): Isocitrate [cytosol] + Citrate [peroxisome] = Citrate [cytosol] + Isocitrate [peroxisome]
- ModelSEED rxn09777 (Tricarboxylate transport protein; CTP1_3; citrate/isocitrate antiport): Citrate [inside] + Isocitrate [outside] = Citrate [outside] + Isocitrate [inside]
- ModelSEED rxn09861 (citrate/isocitrate antiport into peroxisome; CITtcp; Tricarboxylate transport protein; citrate/isocitrate antiport): Citrate [inside] + Isocitrate [outside] = Citrate [outside] + Isocitrate [inside]
- VMH r0917: Citrate [cytosol] + Isocitrate [mitochondrion] => Citrate [mitochondrion] + Isocitrate [cytosol]
